MNXR202421: reaction in the MetaNetX namespace

Reaction: 2 PMF (MNXM01) [side 1] + glycyl-L-lysine (MNXM1366665) [side 1] = 2 PMF (MNXM01) [side 2] + glycyl-L-lysine (MNXM1366665) [side 2]
Mass and charge balanced. Transport between compartments.
Compounds:
- PMF (MNXM01; mnx:PMF), H, charge 1, SMILES [H+]
- glycyl-L-lysine (MNXM1366665; chebi:194323), C8H18N3O3, charge 1, SMILES [NH3+]CCCC[C@H](NC(=O)C[NH3+])C(=O)[O-]

The same reaction in each source database:
- Rhea 76171: glycyl-L-lysine(out) + 2 H(+)(out) = glycyl-L-lysine(in) + 2 H(+)(in)
